Left side:
- androst-4-ene-3,17-dione: CHEBI:16422; formula C19H26O2, charge 0; SMILES C[C@]12CCC(=O)C=C1CC[C@@H]1[C@@H]2CC[C@]2(C)C(=O)CC[C@@H]12
- reduced [NADPH--hemoprotein reductase]: GENERIC:11964; reactive part FMNH2 (CHEBI:57618)
- O2 [dioxygen]: CHEBI:15379; formula O2, charge 0; SMILES O=O
Right side:
- 16alpha-hydroxyandrost-4-ene-3,17-dione [16α-hydroxyandrost-4-ene-3,17-dione]: CHEBI:27582; formula C19H26O3, charge 0; SMILES C[C@]12CCC(=O)C=C1CC[C@@H]1[C@@H]2CC[C@]2(C)C(=O)[C@H](O)C[C@@H]12
- oxidized [NADPH--hemoprotein reductase]: GENERIC:11965; reactive part FMN (CHEBI:58210)
- H2O [water]: CHEBI:15377; formula H2O, charge 0; SMILES O
- H(+) [hydron]: CHEBI:15378; formula H, charge 1; SMILES [H+]
Reaction SMILES (left to right): [H][C@@]12CCC3=CC(=O)CC[C@]3(C)[C@@]1([H])CC[C@]1(C)C(=O)CC[C@@]21[H].CC1=C(C)C=C2C(=C1)NC1=C(NC(=O)NC1=O)N2C[C@H](O)[C@H](O)[C@H](O)COP(=O)([O-])[O-].O=O>>[H][C@@]12CCC3=CC(=O)CC[C@]3(C)[C@@]1([H])CC[C@]1(C)C(=O)[C@H](O)C[C@@]21[H].CC1=C(C)C=C2C(=C1)/N=C1/C(=O)[N-]C(=O)N=C1N2C[C@H](O)[C@H](O)[C@H](O)COP(=O)([O-])[O-].[H]O[H].[H+]
Status: approved, chemically balanced.

Enzymes curated in Swiss-Prot (17 proteins, 17 organisms):
- Homo sapiens (Human): CYP17A1, Steroid 17-alpha-hydroxylase/17,20 lyase (P05093; physiological direction left-to-right; experimental; PMID:27339894)
- Bison bison (American bison) (Bos bison): CYP17A1, Steroid 17-alpha-hydroxylase/17,20 lyase (Q9GMC7; physiological direction left-to-right; by similarity)
- Bos taurus (Bovine): CYP17A1, Steroid 17-alpha-hydroxylase/17,20 lyase (P05185; physiological direction left-to-right; by similarity)
- Capra hircus (Goat): CYP17A1, Steroid 17-alpha-hydroxylase/17,20 lyase (Q9N0U7; physiological direction left-to-right; by similarity)
- Cavia porcellus (Guinea pig): CYP17A1, Steroid 17-alpha-hydroxylase/17,20 lyase (Q64410; physiological direction left-to-right; by similarity)
- Equus caballus (Horse): CYP17A1, Steroid 17-alpha-hydroxylase/17,20 lyase (Q95328; physiological direction left-to-right; by similarity)
- Felis catus (Cat) (Felis silvestris catus): CYP17A1, Steroid 17-alpha-hydroxylase/17,20 lyase (Q9GMC8; physiological direction left-to-right; by similarity)
- Macaca fascicularis (Crab-eating macaque) (Cynomolgus monkey): CYP17A1, Steroid 17-alpha-hydroxylase/17,20 lyase (Q2XVA1; physiological direction left-to-right; by similarity)
- Macaca mulatta (Rhesus macaque): CYP17A1, Steroid 17-alpha-hydroxylase/17,20 lyase (Q8HYM9; physiological direction left-to-right; by similarity)
- Mesocricetus auratus (Golden hamster): CYP17A1, Steroid 17-alpha-hydroxylase/17,20 lyase (P70687; physiological direction left-to-right; by similarity)
- Mus musculus (Mouse): Cyp17a1, Steroid 17-alpha-hydroxylase/17,20 lyase (P27786; physiological direction left-to-right; by similarity)
- Ovis aries (Sheep): CYP17A1, Steroid 17-alpha-hydroxylase/17,20 lyase (Q29497; physiological direction left-to-right; by similarity)
- Pan troglodytes (Chimpanzee): CYP17A1, Steroid 17-alpha-hydroxylase/17,20 lyase (Q8HYN1; physiological direction left-to-right; by similarity)
- Papio cynocephalus (Yellow baboon): CYP17A1, Steroid 17-alpha-hydroxylase/17,20 lyase (Q8HYN0; physiological direction left-to-right; by similarity)
- Peromyscus leucopus (White-footed mouse): Cyp17a1, Steroid 17-alpha-hydroxylase/17,20 lyase (Q91Z85; physiological direction left-to-right; by similarity)
- Rattus norvegicus (Rat): Cyp17a1, Steroid 17-alpha-hydroxylase/17,20 lyase (P11715; physiological direction left-to-right; by similarity)
- Sus scrofa (Pig): CYP17A1, Steroid 17-alpha-hydroxylase/17,20 lyase (P19100; physiological direction left-to-right; by similarity)

Literature: PMID:27339894

These participants make up RHEA:53228: androst-4-ene-3,17-dione + reduced [NADPH--hemoprotein reductase] + O2 = 16alpha-hydroxyandrost-4-ene-3,17-dione + oxidized [NADPH--hemoprotein reductase] + H2O + H(+)
